# nuclear receptor subfamily 5 group A member 3
KEGG ortholog K08705
Symbol: NR5A3, ftz-f1

## Functional classification
  KEGG Orthology (KO) > Brite Hierarchies > Protein families: genetic information processing > Transcription factors
  KEGG Orthology (KO) > Brite Hierarchies > Protein families: signaling and cellular processes > Nuclear receptors
  Transcription factors > Eukaryotic type > Zinc finger > Cys4 Fushi tarazu-F1-like
  Nuclear receptors > 5. Fushi tarazu-F1 like > 5A. Fushi tarazu-F1 like receptor

## Genes in model organisms
  Drosophila melanogaster (fruit fly): ftz-f1, Hr39

## References
  Lavorgna G et al. FTZ-F1, a steroid hormone receptor-like protein implicated in the activation of fushi tarazu. Science 252:848-51 (1991) PMID:1709303
